glycogen degradation II

Organism: Homo sapiens
Source: HumanCyc (gene list; steps from MetaCyc)

Identifier: PWY-5941
Synonyms: glycogenolysis II
Pathway class: Glycan Degradation; Glycogen Degradation
Expected taxonomic range: Archaea; Bacteria; Opisthokonta

Reaction steps:
1. phosphate + a glycogen => α-D-glucose 1-phosphate + a limit dextrin (EC 2.4.1.1; GLYCOPHOSPHORYL-RXN)
   enzyme: glycogen phosphorylase, encoded by PYGM; evidence: experimental, PMID 3466902. Note: Glycogen phosphorylases catalyze the phosphorolysis of an α1,4 glycosidic bond in glycogen to yield glucose-1-phosphate for glycolysis [PMID 10980448]. Humans have three isoforms of glycogen phosphorylase, glycogen phosphorylase, liver isoform, glycogen phosphorylase, brain isoform and glycogen phosphorylase, muscle isoform. The muscle isoform demonstrates more susceptibility to the allosteric effector AMP than the liver isoform [PMID 3346228]. The enzyme is a homodimer phosphorylase b, which associates into a tetramer to form the enzymatically active phosphorylase A. Phosphorylation by phosphorylase kinase of Ser-15 on phosphorylase B coverts it to phosphorylase A [PMID 1150650]. Mutations in the gene give rise to glycogen storage disease V or McArdle's disease [PMID 3466902][PMID 9633816]. The disease is characterized by exercise intolerance, muscle cramps, and recurrent myoglobinuria [PMID 8316268].
   enzyme: glycogen phosphorylase, encoded by PYGL; evidence: experimental, PMID 9536091. Note: Glycogen phosphorylases catalyze the phosphorolysis of an α1,4 glycosidic bond in glycogen to yield glucose-1-phosphate for glycolysis [PMID 10980448]. Humans have three isoforms of glycogen phosphorylase, glycogen phosphorylase, liver isoform, glycogen phosphorylase, brain isoform and glycogen phosphorylase, muscle isoform. Liver glycogen phosphorylase plays an important role in hepatic glucose production. This is particularly relevant in diseases like diabetes, where hepatic glucose production can contribute to the prexisting high blood glucose levels. Therefore, inhibition of Liver glycogen phosphorylase has an important role in the regulation of diabetes. Several allosteric regulators of the enzyme have recently been discovered, which could have important therapeutic implications [PMID 10980448]. Liver glycogen phosphorylase is also regulated through phosphorylation by phosphorylase kinase [PMID 9529348]. Glycogen phosphorylase exists as homodimer which is associated with glycogen, known as phosphorylase b. Phosphorylation by phosphorylase kinase forms the active tetramer phosphorylase a. Mutations in the PYGL gene give rise to heritable deficiencies of liver glycogen phosphorylase in glycogen storage disease type VI, also known as Hers disease [PMID 9529348]. It is manifested at an early age by hepatomegaly and growth retardation.
   enzyme: glycogen phosphorylase, encoded by PYGB; evidence: experimental, PMID 3346228. Note: Glycogen phosphorylases catalyze the phosphorolysis of an α1,4 glycosidic bond in glycogen to yield glucose-1-phosphate for glycolysis [PMID 10980448]. Humans have three isoforms of glycogen phosphorylase, glycogen phosphorylase, liver isoform, glycogen phosphorylase, brain isoform and glycogen phosphorylase, muscle isoform. The brain isoform has been cloned and sequenced, and demonstrates more susceptibility to the allosteric effector AMP than the liver isoform [PMID 3346228]. The enzyme is a homodimer phosphorylase b, which associates into a tetramer to form the enzymatically active phosphorylase A. Phosphorylation of Ser-15 by phosphorylase kinase on phosphorylase B coverts it to phosphorylase A [PMID 1150650].
2. an α-limit dextrin => a debranched α-limit dextrin (EC 3.2.1.33, 2.4.1.25; RXN-19947)
   enzyme: glycogen debranching system, encoded by AGL
3. a debranched α-limit dextrin + n H2O => n D-glucopyranose (EC 3.2.1.3; RXN-9024)
4. ATP + β-D-glucose => ADP + H+ + β-D-glucose 6-phosphate (EC 2.7.1.2; GLUCOKIN-RXN)
   enzyme: glucose phosphorylase, encoded by GCK; evidence: experimental, PMID 8325892. Note: In vertebrates there are four distinct isoenzymes of hexokinase designated hexokinase-1, hexokinase-2, hexokinase-3 and glucokinase. Hexokinase 1 to 3 are 100 kDa proteins thought to have arisen through duplication and tandem fusion of an ancestral hexokinase gene encoding a 50 kDa protein [PMID 12756287]. These enzymes catalyze the phosphorylation of glucose to glucose-6-phosphate [PMID 1637300]. Unlike hexokinases 1 to 3, glucokinase also known as hexokinase 4, is a 50 kDa enzyme. The G-10187 gene encoding the enzyme was shown to exist as a single copy containing 12 exons, including two tissue-specific first exons (one active in islet β-cells and the other active in liver) and one optional cassette exon which was expressed as a minor form in the liver [PMID 1354840]. Glucokinase catalyzes the initial step in utilization of glucose by both pancreatic β-cells and liver. It is also a major component of glucose sensing in pancreatic islet β-cells,which controls insulin secretion [PMID 12101177]. The role of hepatic glucokinase is to provide G-6-P for the synthesis of glycogen [PMID 16403021]. Pancreatic glucokinase is involved in the modulation of insulin secretion [PMID 8227324]. Alternative promoter usage enables the glucokinase gene to be regulated by insulin in the liver and glucose in the β-cell [PMID 2550428]. This facilitates a crucial feedback loop for maintaining glucose homeostasis that is subject to allosteric regulation. Glucokinase has a very large Km for glucose, ensuring that the enzyme is active only when glucose is abundant. Purified rat glucokinase preferred the α-anomer of D-glucose with significantly lower Km values and higher Vmax [PMID 3902008]. Similarly, glucokinase has a higher affinity for α-D-mannose than for β-D-mannose [PMID 6317500]. Maturity-onset diabetes of the young type II (MODY2) is a form of diabetes caused by defects in GCK function in both liver and pancreatic β cell as opposed to MODY, an autosomal dominant disease which begins in early life and is characterized by a defect in insulin secretion [PMID 11237213][PMID 12442280][PMID 8325892]. Familial hyperinsulinemic hypoglycemia type 3 (HHF3) also known as persistent hyperinsulinemic hypoglycemia of infancy (PHHI) or congenital hyperinsulinism is also caused by defects in GCK. It is the most common cause of persistent hypoglycemia in infancy which can cause brain damage if not treated early [PMID 9435328].
   enzyme: Putative hexokinase HKDC1, encoded by HKDC1
5. phosphate + a debranched limit dextrin => α-D-glucose 1-phosphate (EC 2.4.1.1; RXN-9025)
   enzyme: glycogen phosphorylase, encoded by PYGL; evidence: experimental, PMID 9536091. Note: Glycogen phosphorylases catalyze the phosphorolysis of an α1,4 glycosidic bond in glycogen to yield glucose-1-phosphate for glycolysis [PMID 10980448]. Humans have three isoforms of glycogen phosphorylase, glycogen phosphorylase, liver isoform, glycogen phosphorylase, brain isoform and glycogen phosphorylase, muscle isoform. Liver glycogen phosphorylase plays an important role in hepatic glucose production. This is particularly relevant in diseases like diabetes, where hepatic glucose production can contribute to the prexisting high blood glucose levels. Therefore, inhibition of Liver glycogen phosphorylase has an important role in the regulation of diabetes. Several allosteric regulators of the enzyme have recently been discovered, which could have important therapeutic implications [PMID 10980448]. Liver glycogen phosphorylase is also regulated through phosphorylation by phosphorylase kinase [PMID 9529348]. Glycogen phosphorylase exists as homodimer which is associated with glycogen, known as phosphorylase b. Phosphorylation by phosphorylase kinase forms the active tetramer phosphorylase a. Mutations in the PYGL gene give rise to heritable deficiencies of liver glycogen phosphorylase in glycogen storage disease type VI, also known as Hers disease [PMID 9529348]. It is manifested at an early age by hepatomegaly and growth retardation.
   enzyme: glycogen phosphorylase, encoded by PYGB; evidence: experimental, PMID 3346228. Note: Glycogen phosphorylases catalyze the phosphorolysis of an α1,4 glycosidic bond in glycogen to yield glucose-1-phosphate for glycolysis [PMID 10980448]. Humans have three isoforms of glycogen phosphorylase, glycogen phosphorylase, liver isoform, glycogen phosphorylase, brain isoform and glycogen phosphorylase, muscle isoform. The brain isoform has been cloned and sequenced, and demonstrates more susceptibility to the allosteric effector AMP than the liver isoform [PMID 3346228]. The enzyme is a homodimer phosphorylase b, which associates into a tetramer to form the enzymatically active phosphorylase A. Phosphorylation of Ser-15 by phosphorylase kinase on phosphorylase B coverts it to phosphorylase A [PMID 1150650].
   enzyme: glycogen phosphorylase, encoded by PYGM; evidence: experimental, PMID 3466902. Note: Glycogen phosphorylases catalyze the phosphorolysis of an α1,4 glycosidic bond in glycogen to yield glucose-1-phosphate for glycolysis [PMID 10980448]. Humans have three isoforms of glycogen phosphorylase, glycogen phosphorylase, liver isoform, glycogen phosphorylase, brain isoform and glycogen phosphorylase, muscle isoform. The muscle isoform demonstrates more susceptibility to the allosteric effector AMP than the liver isoform [PMID 3346228]. The enzyme is a homodimer phosphorylase b, which associates into a tetramer to form the enzymatically active phosphorylase A. Phosphorylation by phosphorylase kinase of Ser-15 on phosphorylase B coverts it to phosphorylase A [PMID 1150650]. Mutations in the gene give rise to glycogen storage disease V or McArdle's disease [PMID 3466902][PMID 9633816]. The disease is characterized by exercise intolerance, muscle cramps, and recurrent myoglobinuria [PMID 8316268].
   follows step 2
6. α-D-glucose 1-phosphate <=> α-D-glucose 6-phosphate (EC 5.4.2.2; PHOSPHOGLUCMUT-RXN)
   enzyme: phosphoglucomutase, encoded by PGM2; activated by Mg2+ (allosteric); evidence: experimental, PMID 2533352. Note: Phosphoglucomutase is a phosphotransferase that functions in both glycolysis and gluconeogenesis by catalyzing the transfer of phosphate between the 1- and 6- positions of glucose. The enzyme participates in a number of metabolic pathways in the cell. There are two alleles in humans - phosphoglucomutase-1 and phosphoglucomutase-2, both of which are monomeric enzymes with a molecular weight of about 60 kDa. In most cell types the PGM1 isozyme predominates, representing about 90 % of the total PGM activity, except in red cells where PGM2 is a major isoenzyme. Both forms have been purified from red blood cells and placenta [PMID 2533352][PMID 2149596]. Characterization of the purified proteins showed that while PGM1 is a "true" phosphoglucomutase, being specific to mutate glucose monophosphates, PGM2 displays both phosphoribomutase and glucose 1,6-bisphosphate synthetic activities [PMID 2533352, 2149596].
   enzyme: phosphoglucomutase, encoded by PGM1; activated by Mg2+ (allosteric); located in cytoplasm; evidence: experimental, PMID 2533352. Note: Phosphoglucomutase is a phosphotransferase that functions in both glycolysis and gluconeogenesis by catalyzing the transfer of phosphate between the 1- and 6- positions of glucose. The enzyme participates in a number of metabolic pathways in the cell. There are two alleles in humans - phosphoglucomutase-1 and phosphoglucomutase-2, both of which are monomeric enzymes with a molecular weight of about 60 kDa. In most cell types the PGM1 isozyme predominates, representing about 90 % of the total PGM activity, except in red cells where PGM2 is a major isoenzyme. Both forms have been purified from red blood cells and placenta [PMID 2533352][PMID 2149596]. Characterization of the purified proteins showed that while PGM1 is a "true" phosphoglucomutase, being specific to mutate glucose monophosphates, PGM2 displays both phosphoribomutase and glucose 1,6-bisphosphate synthetic activities [PMID 2533352, 2149596].

Genes (12): PYGM, PYGL, PYGB, AGL, GCK, HKDC1, PGM2, PGM1, HK1, HK2, HK3, MGAM
